SLIRP: innate immunity interactions
Curated in InnateDB. Organism: Homo sapiens.

- ADRB2 physically associates with SLIRP (physical association). coimmunoprecipitation, epithelial cell, embryonic kidney cell line, PMID 23798571